Curated chemical-gene interactions, Comparative Toxicogenomics Database
Organism: Mus musculus

The compound results in decreased activity of protein:
- Parp1 (PMID 24689276)

Effects on cell and tissue processes:
- the compound results in decreased cellular metabolic process, in Skin, Cell Line, Tumor (PMID 24689276)
- the compound results in decreased DNA biosynthetic process, in Skin, Cell Line, Tumor (PMID 24689276)

Compound: sarcophytolide (MeSH C117040)
